9,10-Dimethyl-1,2-benzanthracene
Macaca mulatta, Comparative Toxicogenomics Database, MeSH D015127

Effects on cell and tissue processes:
- 9,10-Dimethyl-1,2-benzanthracene results in decreased cellular metabolic process, in Hepatocytes, Cells, Cultured (PMID 34509578)
- 9,10-Dimethyl-1,2-benzanthracene results in decreased cellular response to DNA damage stimulus, in Hepatocytes, Cells, Cultured (PMID 34509578)
